Tapbp (MGI:MGI:1201689)
Organism: Mus musculus
Type: Gene Ontology causal activity model

Annotated activities:
- Tapbp acts causally upstream of or within defense response [PMID 10981964]
- Tapbp acts causally upstream of or within antigen processing and presentation of exogenous peptide antigen via MHC class I, TAP-dependent [PMID 9716645]
- Tapbp has protein binding; input Bcap31 [PMID 15187134]
Other statements:
- Tapbp (located in plasma membrane) [PMID 10981964]